Organism: Homo sapiens
Type: enzyme
EC: 2.7.11.1
General function: Involved in protein binding
Domains: PDZ (PF00595), Pkinase (PF00069), LIM (PF00412), PP1_inhibitor (PF05361)

Associated metabolites:
Adenosine triphosphate; ADP

Gene Ontology:
Component: cytoplasm; intracellular part; cell part
Function: cation binding; protein kinase activity; protein binding; atp binding; adenyl ribonucleotide binding; adenyl nucleotide binding; purine nucleoside binding; kinase activity; transferase activity, transferring phosphorus-containing groups; transferase activity; zinc ion binding; transition metal ion binding; ion binding; catalytic activity; binding; nucleoside binding; metal ion binding
Process: phosphorylation; regulation of phosphorylation; protein amino acid phosphorylation; regulation of cellular metabolic process; regulation of phosphorus metabolic process; regulation of phosphate metabolic process; phosphate metabolic process; phosphorus metabolic process; cellular metabolic process; regulation of metabolic process; regulation of biological process; biological regulation; metabolic process

References:
PMID 15489334, PMID 20068231

Protein: LIM domain kinase 2 (gene LIMK2, UniProt P53671, HMDBP09475, locus 22q12.2); also called SubName: LIM domain kinase 2, isoform CRA_b